# hsa-miR-375-3p
Organism: Homo sapiens
Identifier: MIMAT0000728

Regulation collected from pathway and interaction resources:
- CTCF (Transcriptional repressor CTCF) represses transcription of hsa-miR-375-3p [TransmiR; PMID 20978187, 23056006]
- ASH1L (Histone-lysine N-methyltransferase ASH1L) induces transcription of hsa-miR-375-3p [TransmiR; PMID 21856745]
- SNAI1 (Zinc finger protein SNAI1) represses transcription of hsa-miR-375-3p [TransmiR; PMID 25055044]
- ZEB1 (Zinc finger E-box-binding homeobox 1) represses transcription of hsa-miR-375-3p [TransmiR; PMID 27270433]